MNXR192673: 5-hydroxybenzimidazole synthase

Reaction: 5-hydroxybenzimidazole + Unknown riboflavin degradation product = riboflavin
Not balanced or not checked.
Compounds:
- 5-hydroxybenzimidazole (MNXM1105099; seedM:cpd15825)
- Unknown riboflavin degradation product (MNXM7875; biggM:unknown_rbfdeg)
- riboflavin (MNXM270; chebi:57986), C17H19N4O6, charge -1, SMILES CC1=C(C)C=C2C(=C1)N=C1C(=O)[N-]C(=O)N=C1N2C[C@H](O)[C@H](O)[C@H](O)CO

The same reaction in each source database:
- ModelSEED rxn10423 (5-hydroxybenzimidazole synthase; 5HBZIDS): H+ + Riboflavin = 5-hydroxybenzimidazole + unknown riboflavin degradation product
